Reaction class: C1a-C1a:C1z+*-*+C2c:*-*; C1a-C1a:C1z+*-*+C2c:*-*; C1c-C2c:*-*:C1a+C1b+C1y-C1a+C1b+C2b; C1y-C2b:C1z-*:C1c+C1x-C2c+C1b; C1y-C2b:C1z-*:C1x+C1z-C1b+C2c; C1z-C1z:C1y+*-*+O2x:C1a+C1a+C1y-C1a+C1a+C1y; C1z-C2b:C1a+C1y-*+*:C1x+C1z-C1b+C2c; C1z-C2c:C1a+C2y+*-*+*+C1a:C1x+C1z-C1b+C2b; C1z-C2c:C2y-*:C1a+C1x+C1y-C1a+C1b+C2b; C2y-C2b:C1z-*:C1x+C2y-C1b+C2c; C2y-C2c:C1z+*-*+C1a:C1x+C2y-C1b+C2b; O1a-O2x:*-C1z:C1y-C1y
KEGG reaction class RC00874 (atom-type changes at the reaction centre, the different atoms and the matched atoms)

Substrate-product pairs
(S)-2,3-Epoxysqualene / Lanosterol
(S)-2,3-Epoxysqualene / Euphol

Reactions
(S)-2,3-Epoxysqualene <=> Lanosterol (R03199)
(S)-2,3-Epoxysqualene <=> Euphol (R08376)

Pathways
Steroid biosynthesis (rn00100)
Biosynthesis of various alkaloids (rn00996)
Metabolic pathways (rn01100)
Biosynthesis of secondary metabolites (rn01110)

Orthologs
lanosterol synthase [EC:5.4.99.7] (K01852)
